Enzyme: trypsin
EC 3.4.21.4
Class: Hydrolases > Acting on peptide bonds (peptidases) > Serine endopeptidases
Also called: alpha-trypsin; beta-trypsin; cocoonase; parenzyme; parenzymol; tryptar; trypure; pseudotrypsin; tryptase; tripcellim; sperm receptor hydrolase

## Reaction
- Preferential cleavage: Arg!, Lys!

## Comment
- The single polypeptide chain cattle beta-trypsin is formed from trypsinogen by cleavage of one peptide bond. Further peptide bond cleavages produce alpha and other iso-forms. Isolated as multiple cationic and anionic trypsins [5] from the pancreas of many vertebrates and from lower species including crayfish, insects (cocoonase) and microorganisms (Streptomyces griseus) [3]. Type example of peptidase family S1.

## Orthologs
- trypsin (PRSS1_2_3, K01312): human PRSS1, PRSS2, PRSS3

## History
- EC 3.4.21.4 created 1961 as EC 3.4.4.4, transferred 1972 to EC 3.4.21.4

## References
- Huber R and Bode W. Structural basis of the activation and action of trypsin. Acc Chem Res 11:114-122 (1978)
- Walsh KA. Trypsinogens and trypsins of various species. Methods Enzymol 19:41-63 (1970)
- Read RJ et al. Critical evaluation of comparative model building of Streptomyces griseus trypsin. Biochemistry 23:6570-5 (1984) PMID:6442164
- Fiedler F. Effects of secondary interactions on the kinetics of peptide and peptide ester hydrolysis by tissue kallikrein and trypsin. Eur J Biochem 163:303-12 (1987) PMID:3643848
- Jelinek DF and Lipsky PE. Comparative activation requirements of human peripheral blood, spleen, and lymph node B cells. J Immunol 139:1005-13 (1987) PMID:3112218
- Polgar L. Structure and function of serine proteases. In: Neuberger A, Brocklehurst K (eds). New Comprehensive Biochemistry: Hydrolytic Enzymes. Vol. 16. Amsterdam: Elsevier; 1987. p. 159-200.
- Tani T et al. Nucleotide sequence of the human pancreatic trypsinogen III cDNA. Nucleic Acids Res 18:1631 (1990) PMID:2326201
